MNXR114254: 3-hydroxy-3-(methylthio)propanoyl-CoA methanethiol-lyase

Reaction: 3-oxopropanoyl-CoA (MNXM1364254) + methanethiol (MNXM652) = 3-hydroxy-3-(methylsulfanyl)propanoyl-CoA (MNXM145738)
Mass and charge balanced.
Compounds:
- 3-oxopropanoyl-CoA (MNXM1364254; chebi:84996), C24H34N7O18P3S, charge -4, SMILES CC(C)(COP(=O)([O-])OP(=O)([O-])OC[C@H]1O[C@@H](N2C=NC3=C2N=CN=C3N)[C@H](O)[C@@H]1OP(=O)([O-])[O-])[C@@H](O)C(=O)NCCC(=O)NCCSC(=O)CC=O
- methanethiol (MNXM652; chebi:16007), CH4S, charge 0, SMILES [H]SC([H])([H])[H]
- 3-hydroxy-3-(methylsulfanyl)propanoyl-CoA (MNXM145738; chebi:84995), C25H38N7O18P3S2, charge -4, SMILES CSC(O)CC(=O)SCCNC(=O)CCNC(=O)[C@H](O)C(C)(C)COP(=O)([O-])OP(=O)([O-])OC[C@H]1O[C@@H](N2C=NC3=C2N=CN=C3N)[C@H](O)[C@@H]1OP(=O)([O-])[O-]
EC numbers: 4.2.1.155 (methylthioacryloyl-CoA hydratase)

The same reaction in each source database:
- KEGG R10946 (3-hydroxy-3-(methylthio)propanoyl-CoA methanethiol-lyase): 3-Hydroxy-3-(methylthio)propanoyl-CoA <=> 3-Oxopropionyl-CoA + Methanethiol
- MetaCyc RXN-16011: 3-hydroxy-3-(methylsulfanyl)propanoyl-CoA => 3-oxopropanoyl-CoA + methanethiol
- Rhea 45152: 3-hydroxy-3-(methylsulfanyl)propanoyl-CoA = 3-oxopropanoyl-CoA + methanethiol
- ModelSEED rxn41833: 3-hydroxy-3-(methylsulfanyl)propanoyl-CoA = MTTL + 3-Oxopropionyl-CoA
